Target: PRAM1
Organism: Homo sapiens
Identifier: Q96QH2
Protein name: PML-RARA-regulated adapter molecule 1

Regulation collected from pathway and interaction resources:
1. LYN (Tyrosine-protein kinase Lyn) acts on PRAM1 [HPRD, PhosphoPoint; PMID 11301322]
2. HDAC3 (Histone deacetylase 3) induces transcription of PRAM1 [TRRUST; PMID 16730330]
3. Binding partners, no direction known: FXR2 [HuRI, IntAct; PMID 25416956, 31515488, 32296183]; NEDD9 [HuRI, IntAct; PMID 32296183]; SKAP1 [HuRI, IntAct; PMID 25416956, 31515488]; TRIM27 [HINT, HPRD, Lit-BM-17; PMID 9570750]

Intercellular roles and location: intracellular